L-asparagine biosynthesis in Bacteroides fragilis (strain ATCC 25285 / DSM 2151 / CCUG 4856 / JCM 11019 / LMG 10263 / NCTC 9343 / Onslow / VPI 2553 / EN-2)

Class: Amino-acid biosynthesis

Sub-pathway: L-asparagine from L-aspartate (ammonia route)
Step 1 of 1: Aspartate--ammonia ligase, gene asnA (BF3607), UniProt Q5L9E0, EC 6.3.1.1
  L-aspartate + NH4(+) + ATP = L-asparagine + AMP + diphosphate + H(+) [RHEA:11372]
  Location: Cytoplasm
  Evidence for the pathway: by sequence model
